1-(5-(4-chlorophenyl)-4-(4-pyridinyl)-1H-pyrazol-3-yl)-4-methylpiperazine
Canis lupus familiaris, Comparative Toxicogenomics Database, MeSH C525468

1-(5-(4-chlorophenyl)-4-(4-pyridinyl)-1H-pyrazol-3-yl)-4-methylpiperazine results in decreased activity of protein:
- MAPK14 (PMID 20448081)
